N-Acetyl-D-glucosaminyl-N-acetylmuramoyl-L-Ala-D-glutamyl-6-carboxy- L-lysine (cpd02963) in ModelSEED biochemistry

formula C34H54N6O20, charge -2, mass 852.0; SMILES CC(=O)N[C@@H]1[C@@H](OC(C)C(=O)N[C@@H](C)C(=O)N[C@H](CCC(=O)N[C@@H](CCCC([NH3+])C(=O)[O-])C(=O)[O-])C(=O)[O-])[C@H](O[C@@H]2O[C@H](CO)[C@@H](O)[C@H](O)[C@H]2NC(C)=O)[C@@H](CO)O[C@@H]1O; InChIKey YYHVEOZOKOAOKS-PUVCUCPVSA-L

Synonyms: N-acetyl-D-glucosaminyl-N-acetylmuramoyl-L-alanyl-D-glutamyl-6-carboxy-L-lysine; N-Acetyl-D-glucosaminyl-N-acetylmuramoyl-L-Ala-D-glutamyl-6-carboxy-L-lysine

KEGG C04876; MetaCyc CPD-13360

Formed in:
- H2O + N-Acetyl-D-glucosaminyl-N-acetylmuramoyl-L-Ala-D-glutamyl-6-carboxy- L-lysyl-D-alanine <=> D-Alanine + N-Acetyl-D-glucosaminyl-N-acetylmuramoyl-L-Ala-D-glutamyl-6-carboxy- L-lysine (rxn18066, EC 3.4.17.13)
- H2O [inside] + ATP [inside] + N-Acetyl-D-glucosaminyl-N-acetylmuramoyl-L-Ala-D-glutamyl-6-carboxy- L-lysine [outside] => ADP [inside] + Phosphate [inside] + H+ [inside] + N-Acetyl-D-glucosaminyl-N-acetylmuramoyl-L-Ala-D-glutamyl-6-carboxy- L-lysine [inside] (rxn18646, EC 3.6.3.23)